MNXR167530: reaction in the MetaNetX namespace

Reaction: 1-hexadecanoyl-2-(9Z,12Z-octadecadienoyl)-sn-glycero-3-phosphocholine + N-(acetyl)-sphing-4-enine = 1-hexadecanoyl-sn-glycero-3-phosphocholine + 1-(9Z,12Z-octadecadienoyl)-N-acetylsphing-4-enine
Mass and charge balanced.

The same reaction in each source database:
- Rhea 38807: 1-hexadecanoyl-2-(9Z,12Z-octadecadienoyl)-sn-glycero-3-phosphocholine + N-(acetyl)-sphing-4-enine = 1-(9Z,12Z-octadecadienoyl)-N-acetylsphing-4-enine + 1-hexadecanoyl-sn-glycero-3-phosphocholine
